Organism: Homo sapiens

Steps (the source gives no order; links and order are inferred where one step's product is used by another):

1.
Equation: NT/GPCR => NT/GPCR (cytoplasm)
Where:
  NT/GPCR = complex of GPCR, NT (neurotransmitter)
  NT/GPCR (cytoplasm) = complex of NT (neurotransmitter), GPCR
Next: step 2

2. Complex assembly
Equation: NT/GPCR (cytoplasm) => NT (neurotransmitter) [cytoplasm] + GPCR [cytoplasm]
Next: step 3, step 5

3. Transport
Equation: GPCR [cytoplasm] => GPCR
Next: step 4

4. Complex assembly
Equation: GPCR + g-alpha/g-beta/g-gamma => GPCR/g-alpha-s/g-beta/g-gamma
Where:
  g-alpha/g-beta/g-gamma = complex of G-gamma (GNGT1), G-alpha-S (GNAS), G-beta (GNB1)
  GPCR/g-alpha-s/g-beta/g-gamma = complex of GPCR, G-gamma (GNGT1), G-alpha-S (GNAS), G-beta (GNB1)
Next: step 7

5. Transport
Equation: NT (neurotransmitter) [cytoplasm] => NT (neurotransmitter) [extracellular region]
Next: step 6, step 7

6. Transport
Equation: NT (neurotransmitter) [extracellular region] => NT (neurotransmitter) [cytoplasm]
Catalysed by: NT transporter
Next: step 5

7. Complex assembly
Equation: NT (neurotransmitter) [extracellular region] + GPCR/g-alpha-s/g-beta/g-gamma => NT/GPCR/g-alpha/g-beta/g-gamma
Where:
  NT/GPCR/g-alpha/g-beta/g-gamma = complex of GPCR, G-gamma (GNGT1), G-alpha-S (GNAS), NT (neurotransmitter), G-beta (GNB1)
Next: step 8, step 9, step 10, step 11

8. Complex assembly
Equation: NT/GPCR/g-alpha/g-beta/g-gamma => NT/GPCR + g-alpha/g-beta/g-gamma
Catalysed by: PKC {active}
Where:
  PKC {active} = any of PKC-alpha (PRKCA), PKC-beta (PRKCB)

9. Complex assembly
Equation: NT/GPCR/g-alpha/g-beta/g-gamma => NT/GPCR + g-alpha/g-beta/g-gamma
Catalysed by: Arrestin (ARRB1)

10. Complex assembly
Equation: NT/GPCR/g-alpha/g-beta/g-gamma => NT/GPCR + g-alpha/g-beta/g-gamma
Catalysed by: GPRK2L (GRK4)

11. Complex assembly
Equation: NT/GPCR/g-alpha/g-beta/g-gamma => NT/GPCR + g-alpha/g-beta/g-gamma
Catalysed by: PKA {active}
Where:
  PKA {active} = complex of PKA regulatory type II alpha (PRKAR2A), PKA regulatory type II beta (PRKAR2B), PKA catalytic gamma (PRKACG), PKA regulatory type I alpha (PRKAR1A), PKA catalytic beta (PRKACB), PKA regulatory type I beta (PRKAR1B)

Participating genes (13): ARRB1, GNAS, GNB1, GNGT1, GRK4, PRKACB, PRKACG, PRKAR1A, PRKAR1B, PRKAR2A, PRKAR2B, PRKCA, PRKCB

Pathway: attenuation of gpcr signaling
BioCarta (as imported by the Pathway Interaction Database) agpcrpathway